Relations of Homo sapiens SLC16A8 in HumanCyc, through Pathway Commons
The pairs below are inferred automatically from reactions and complexes. Any citations are for those, not for the pair itself.

SLC16A8 catalyses a step that precedes the step catalysed by AACS; ACSS1; ACSS2 [PMID 10843999]; ACSS3; AGXT [PMID 6783036]; AGXT2; BDH1 [PMID 1639787]; BDH2 [PMID 16380372]; GPT [PMID 1931970]; GPT2 [PMID 11863375]; LDHA [PMID 2440048, 7835905, 8476015, 9425115, 9508842, 9649795 and 10 more]; LDHAL6A [PMID 2440048, 7835905, 8476015, 9425115, 9508842, 9649795 and 9 more]; LDHAL6B [PMID 2440048, 7835905, 8476015, 9425115, 9508842, 9649795 and 9 more]; LDHB [PMID 2440048, 7835905, 8476015, 9425115, 9508842, 9649795 and 10 more]; LDHC [PMID 11276087]; OXCT1 [PMID 6016620]; TYW1; VDAC1 [PMID 23233904]; VDAC2; VDAC3.
SLC16A8 controls transport of the chemical acetate; acetoacetate; lactate; monocarboxylic acid anion; poly[(R)-3-hydroxybutanoate]; pyruvate [PMID 8124722, 9786900, 10493836, 10590411, 12657613, 13929721 and 4 more].